Navenone A
KEGG compound C17019

Properties:
* Formula: C15H15NO
* Exact mass: 225.1154
* Mol weight: 225.2857

Cross-references:
* CAS: 62695-67-4
* PubChem: 96023500
* ChEBI: 80863
* NIKKAJI: J19.988E
